Ortholog: monooxygenase
KEGG ortholog K10215
Symbol: ethA
EC: 1.14.13.-

Reactions catalysed:
* Thiobenzamide + Oxygen + NADPH + H+ <=> Thiobenzamide S-oxide + NADP+ + H2O (R07836)
* Thiobenzamide S-oxide + NADPH + H+ + Oxygen <=> Thiobenzamide S,S-dioxide + NADP+ + H2O (R07837)

Pathways:
* Aminobenzoate degradation (map00627)
* Microbial metabolism in diverse environments (map01120)

Genes in model organisms:
* Mycobacterium tuberculosis H37Rv: Rv3083, ethA
* Pseudomonas aeruginosa PAO1: PA1208

Cross-references:
* COG: COG2072

References:
* Vannelli TA et al. The antituberculosis drug ethionamide is activated by a flavoprotein monooxygenase. J Biol Chem 277:12824-9 (2002) PMID:11823459
